A biosynthetic gene cluster
Organism: Streptomyces sp. (NCBI taxon 1931)
Biosynthetic class: PKS
Locus: MF589902.1
Annotation: completeness unknown, quality questionable, entry retired (Missing literature reference).

This cluster makes naphthgeranine A (MIBiG BGC0001689).

Compounds
- naphthgeranine A: C22H24O5, 368.1624 Da; SMILES CC1=C[C@@H]2[C@H](CC1)C(OC3=C2C(=O)C4=CC(=CC(=C4C3=O)OC)OC)(C)C; database ids pubchem:132025